Pathway figure: Digesting the Role of JAK-STAT and Cytokine Signaling in Oral and Gastric Cancers
Paper: Digesting the Role of JAK-STAT and Cytokine Signaling in Oral and Gastric Cancers. Yanhong Ni, et al. Front Immunol. 2022;13:835997. PMC9277720, F2
Possible Homo sapiens genes, matched automatically to the figure's text: JAK1, JAK2, JAK3, STAT3, STAT1, SOCS3, TNF, TRAF2
Possible Mus musculus genes, matched automatically to the figure's text: Jak1, Jak2, Jak3, Stat3, fc, Stat1, Socs3, Tnf, Traf2

Caption: Mechanistic diagram of JAK-STAT and TNFR signalling and modes of inhibition. (A) The gp130 receptor complex and signaling pathways for IL-6 and IL-11 are shown as key activators of STAT transcription factors. The intracellular domain of the gp130 receptor contains a membrane-proximal tyrosine (Y; red), which provides a docking site for the suppressor for SOCSs proteins (e.g. SOCS3) and SHP2, while the membrane-distal tyrosine (Y) sites permits interactions with the SH2 domain of STAT1/3. The membrane proximal Y sites are phosphorylated by JAKs and upon phosphorylation of the distal Y site, STAT1 and STAT3 are recruited, homo-dimerise and are translocated into the nucleus, where they bind to specific target genes to regulate their expression. (B) Simplified schematic diagram of TNF/TNFR1 signaling pathway with downstream interacting proteins indicated. (A, B) Red arrows indicate intervention/inhibition points within each pathway and red boxes list examples of JAK-STAT or cytokine inhibitors/modifying drugs with their target protein.
